EC 4.2.2.10: pectin lyase (BRENDA) (part 2 of 5)
Reaction: [6-O-methyl-alpha-D-GalpA]n = [6-O-methyl-alpha-D-GalpA]m + 4-deoxy-6-O-methyl-alpha-D-galact-4-enuronosy-[6-O-methyl-alpha-D-GalpA]n-m-1

Substrates and products (continued):
- pectin -> unsaturated methyloligogalacturonates; Aspergillus niger, Pseudomonas fluorescens, Rhizopus arrhizus, Bacillus sp. (in: Bacteria), Pseudomonas marginalis, Aspergillus flavus, Aspergillus oryzae, Aspergillus sojae, Fusarium oxysporum, Aspergillus japonicus, Penicillium expansum, Colletotrichum lindemuthianum, Penicillium paxilli, Rhizoctonia solani, Penicillium italicum, Aspergillus ficuum, Penicillium viridicatum, Paenibacillus amylolyticus, Cystofilobasidium capitatum, Penicillium canescens, Alternaria mali, Globisporangium splendens, Pectobacterium aroidearum, Bacillus sp. (in: Bacteria) PN 33 [Yadav 2009b]
- pectin -> unsaturated uronide + H2O; Bacillus sp. (in: Bacteria) [Ouattara 2008]
- pectin 26% methylated -> ?; Aspergillus japonicus, Aspergillus japonicus mutant [Semenova 2003]
- pectin 65% methylated -> ?; Aspergillus japonicus, Aspergillus japonicus mutant [Semenova 2003]
- pectin 89% methylated -> ?; Aspergillus japonicus, Aspergillus japonicus mutant [Semenova 2003]
- pectin with 70% methyl esterification -> ? (44% of the activity with citrus pectin); Aspergillus niger, Aspergillus niger ZJ5 [Xu 2015]
- pectin with 85% methyl esterification -> ? (118% of the activity with citrus pectin); Aspergillus niger, Aspergillus niger ZJ5 [Xu 2015]
- polygalacturonic acid + H2O -> ? (low activity); Paenibacillus amylolyticus [Sakiyama 2001]
- polygalacturonic acid -> ?; Aspergillus giganteus, Aspergillus giganteus CCT 3232, Hylocereus polyrhizus [Pedrolli 2009, Amid 2014]
- polygalacturonic acid -> ? (highly methylesterified, 90%); Pectobacterium carotovorum [Itoh 1982]
- polymethyl polygalacturonate methyl glycoside -> ?; Aspergillus japonicus [Ishii 1975]
- polymethyl polygalacturonate methyl glycoside -> ? (98% esterified); Aspergillus sojae [Ishii 1972]

Metals and ions:
- Ca2+ and Co2+ have no significant effects on activity; Penicillium citrinum [Yadav 2009a]
- EDTA and metal ions have very little effect on the enzyme; Paenibacillus amylolyticus [Sakiyama 2001]
- 2-mercaptoethanol (activates 1.5fold at 100 mM); Bacillus sp. (in: Bacteria) [Kashyap 2000]
- Ag+ (1 mM, 416% of initial activity); Fusarium lateritium [Yadav 2017]
- Ba2+ (0.45 mM, slight stimulation); Erwinia aroidea [Kamimiya 1974]
- Ca2+ (0.45 mM, slight stimulation); Erwinia aroidea [Kamimiya 1974]
- Ca2+ (1 mM, 137% of initial activity); Oidiodendron echinulatum [Yadav 2012]
- Ca2+ (1 mM, 17% stimulation with pectin as substrate); Aspergillus sojae [Ishii 1972]
- Ca2+ (1 mM, 2886% of initial activity, 5 mM, 44% of initial activity); Fusarium lateritium [Yadav 2017]
- Ca2+ (1 mM, 410% iof initial activity); Alkalihalobacillus clausii [Li 2012]
- Ca2+ (1 mM, 50% activation); Bacillus sp. (in: Bacteria) [Jong-Chon 1998]
- Ca2+ (10 mM, 120% of initial activity); Hylocereus polyrhizus [Amid 2014]
- Ca2+ (10 mM, 132% of initial activity); Bacillus pumilus [Nadaroglu 2010]
- Ca2+ (105% relative activity at 1 mM); Aspergillus terricola [Yadav 2008a]
- Ca2+ (activates); Curvularia inaequalis [Afifi 2002]
- Ca2+ (activity increases with the increase in Ca2+ concentration); Colletotrichum lindemuthianum [Wijesundera 1984]
- Ca2+ (at pH values above the optimum, calcium ions can increase pectin lyase activity or even shift the pH optimum into more acidic range. No effect on enzyme activity toward highly methylated citrus pectin is displayed by CaCl2 at the salt concentration of 0-0.1 M at pH 8.0); Penicillium canescens [Sinitsyna 2007]
- Ca2+ (enhances activity); Rhizopus arrhizus [Hamdy 2006]
- Ca2+ (maximal stimulation at 15 mM); Lasiodiplodia theobromae, Penicillium sp. [Adejuwon 2007a, Adejuwon 2007b]
- Ca2+ (no stimulation); Penicillium expansum [Silva 1993]
- Ca2+ (optimal concentration above pH 4.5: 50 mM. Optimal cocentration below pH 4.5: 30 mM); Aspergillus niger [Van Houdenhoven 1975]
- Ca2+ (optimal concentration: 0.04 M CaCl2); Aspergillus niger [Kester 1994]
- Ca2+ (optimal concentration: 5-15 M); Fusarium oxysporum [Guevara 1996]
- Ca2+ (pectinlyase needs Ca2+ as a cofactor); Aspergillus sp. [Diano 2008]
- Ca2+ (slightly promotes the activity of PNL (105% relative activity at 1 mM)); Aspergillus terricola [Yadav 2008a]
- Ca2+ (stimulates); Aspergillus japonicus, Aspergillus oryzae [Ishii 1975, Lim 1983]
- Ca2+ (stimulatory effect); Penicillium velutinum [Fawzi 2009]
- Ca2+ (up to 3fold activation); Aspergillus niger [Poturcu 2017]
- CaCl2 (activates the purified enzyme by 50% at 1-100 mM, activates at 0.005% in the culture medium, activation is lowered in presence of MgSO4); Bacillus sp. (in: Bacteria) [Kashyap 2000]
- Co2+ (0.45 mM, slight stimulation); Erwinia aroidea [Kamimiya 1974]
- Co2+ (1 mM, 336% of initial activity); Fusarium lateritium [Yadav 2017]
- Co2+ (1 mM, 8% stimulation with pectin as substrate); Aspergillus sojae [Ishii 1972]
- Co2+ (114% relative activity at 1 mM); Aspergillus terricola, Penicillium citrinum [Yadav 2008a, Yadav 2009a]
- Co2+ (activates); Aspergillus niger [Yadav 2004]
- Co2+ (slightly promotes the activity of PNL (114% relative activity at 1 mM)); Aspergillus terricola [Yadav 2008a]
- Cu2+ (activates); Curvularia inaequalis [Afifi 2002]
- Cu2+ (stimulates); Aspergillus oryzae [Lim 1983]
- Fe3+ (up to 2.9fold activation); Aspergillus niger [Poturcu 2017]
- Hg2+ (1 mM, 360% of initial activity); Fusarium lateritium [Yadav 2017]
- Hg2+ (stimulates); Aspergillus oryzae [Lim 1983]
- K+ (1 mM, 200% of initial activity); Fusarium lateritium [Yadav 2017]
- K+ (1 mM, 8% stimulation with pectin as substrate); Aspergillus sojae [Ishii 1972]
- K+ (activates); Curvularia inaequalis [Afifi 2002]
- K+ (maximal stimulation at 20 mM); Penicillium sp. [Adejuwon 2007b]
- K+ (maximal stimulation at 25-30 mM); Lasiodiplodia theobromae [Adejuwon 2007a]
- K+ (stimulates); Rhizopus arrhizus [Hamdy 2006]
- K+ (stimulatory effect); Penicillium velutinum [Fawzi 2009]
- Mg2+ (1 mM, 137% of initial activity); Oidiodendron echinulatum [Yadav 2012]
- Mg2+ (1 mM, 16% stimulation with pectin as substrate); Aspergillus sojae [Ishii 1972]
- Mg2+ (10 mM, 112% of initial activity); Hylocereus polyrhizus [Amid 2014]
- Mg2+ (10 mM, 119% of initial activity); Bacillus pumilus [Nadaroglu 2010]
- Mg2+ (activates); Curvularia inaequalis, Aspergillus niger [Afifi 2002, Yadav 2004]
- Mg2+ (maximal stimulation at 20 mM); Lasiodiplodia theobromae [Adejuwon 2007a]
- Mg2+ (maximal stimulation at 25 mM); Penicillium sp. [Adejuwon 2007b]
- Mg2+ (slight stimulation); Erwinia aroidea [Kamimiya 1974]
- Mg2+ (stimulates); Aspergillus oryzae, Rhizopus arrhizus [Lim 1983, Hamdy 2006]
- MgSO4 (no effect on purified enzyme, activates at 0.005% in the culture medium, activation is lowered in presence of CaCl2); Bacillus sp. (in: Bacteria) [Kashyap 2000]
- Mn2+ (0.45 mM, slight stimulation); Erwinia aroidea [Kamimiya 1974]
- Mn2+ (1 mM, 21% stimulation with pectin as substrate); Aspergillus sojae [Ishii 1972]
- Mn2+ (activates); Aspergillus niger [Yadav 2004]
- Na+ (1 mM, 180% of initial activity); Fusarium lateritium [Yadav 2017]
- Na+ (1 mM, 4% stimulation with pectin as substrate); Aspergillus sojae [Ishii 1972]
- Na+ (activates); Curvularia inaequalis [Afifi 2002]
- Na+ (maximal stimulation at 25 mM); Penicillium sp. [Adejuwon 2007b]
- Na+ (maximal stimulation at 30 mM); Lasiodiplodia theobromae [Adejuwon 2007a]
- Na+ (optimal concentration above pH 4.5: 300 mM. Optimal concentration below pH 4.5: 100 mM); Aspergillus niger [Van Houdenhoven 1975]
- Na+ (optimal concentration: 0.6 M); Aspergillus niger [Kester 1994]
- Na+ (slightly promotes the activity of PNL (108.3% relative activity at 1 mM)); Aspergillus terricola [Yadav 2008a]
- Na+ (stimulates); Rhizopus arrhizus [Hamdy 2006]
- Na+ (stimulatory effect); Penicillium velutinum [Fawzi 2009]
- Sodium arsenate (slightly promotes the activity of PNL (110% relative activity at 1 mM)); Aspergillus terricola [Yadav 2008a]
- Sr2+ (0.45 mM, slight stimulation); Erwinia aroidea [Kamimiya 1974]
- Zn2+ (1 mM, 130% of initial activity); Fusarium lateritium [Yadav 2017]

Activators (+):
- combined feeding of inducer (lemon peel) and carbon source (galactose) at 12 h is the best strategy for enhanced production of pectin lyase. The production is increased by 1.6fold and productivity by 1.2fold for pectin lyase when compared to batch culture; Debaryomyces nepalensis [Gummadi 2008]
- pectin lyase production is favoured by galactose, lactose, glucose as sugars, and arginine, glutamine, cysteine and ammonium sulfate as nitrogen compounds, pectin at low concentration (0.05%) and iron stimulate pectin lyase production; Bacillus sp. (in: Bacteria) [Ouattara 2008]
- the regulatory protein RdgB of the Mor/C family of proteins activates transcription of pnl through binding to the promoter; Pectobacterium carotovorum [Yamada 2008]
- 2-mercaptoethanol (10 mM, 124% of initial activity); Bacillus pumilus [Nadaroglu 2010]
- alpha-expansin (alpha-expansin synergistically enhances the degradation activity of recombinant pectinase Pel1); Cucumis sativus [Wei 2010]
- ammonium sulfate (1 mM, 203% of initial activity); Fusarium lateritium [Yadav 2017]
- ascorbate (up to 3fold activation); Aspergillus niger [Poturcu 2017]
- azide (1 mM, 125% of initial activity); Fusarium lateritium [Yadav 2017]
- cAMP (enzyme induction at 5-10 mM); Penicillium griseoroseum [Baracat-Pereira 1999]
- Co2+ (25% increase of activity at 1 mM); Aspergillus flavus [Yadav 2008b]
- EDTA (1 mM, 123% of initial activity); Oidiodendron echinulatum [Yadav 2012]
- iodoacetate (10 mM, stimulates); Aspergillus oryzae [Lim 1983]
- L-arginine (up to 1.2fold activation); Aspergillus niger [Poturcu 2017]
- L-cystine (5 mM, 142% of initial activity); Hylocereus polyrhizus [Amid 2014]
- L-tryptophan (up to 1.3fold activation); Aspergillus niger [Poturcu 2017]
- mitomycin C (temperature-dependent induction of enzyme production, optimal at 30°C); Pectobacterium carotovorum subsp. carotovorum [Nguyen 2002]
- Sodium arsenate (122% relative activity at 1 mM); Penicillium citrinum [Yadav 2009a]
- Sodium arsenate (slightly promotes the activity of PNL); Aspergillus terricola [Yadav 2008a]
- yeast extract components (induction of enzyme production by at least one organic component of yeast extract from sucrose containing culture medium, component is soluble in the nucleotide fraction, compound is thermostable, polar, dialyzable at 2000 Da, hydrolyzable by HCl, activated by boiling for up to 60 min); Penicillium griseoroseum [Baracat-Pereira 1999]

Inhibitors (-):
- enzyme is unaffeced by 5% v/v glycerol; Pseudomonas marginalis [Papi 2003]
- not influenced by Mn2+; Aspergillus flavus [Yadav 2008b]
- not inhibitory: L-cysteine, ascorbic acid; Bacillus pumilus [Nadaroglu 2010]
- pectin lyase production is strongly repressed by galacturonic acid (1%), and negatively affected by nitrogen starvation, zinc, and temperatures above 45°C, pectin lyase yield is very weak below pH 4.0 and in anaerobic conditions, pectin lyase production is weakened by sucrose and cation depletion, pectin lyase synthesis is not affected by acidic pH (3.0-6.0) or oxygen availability; Bacillus sp. (in: Bacteria) [Ouattara 2008]
- acetate; Aspergillus niger [Van Houdenhoven 1975]
- Ag+; Penicillium oxalicum [Yadav 2007]
- Ag+ (1 mM, complete inhibition); Oidiodendron echinulatum [Yadav 2012]
- Ag+ (complete inhibition at 1 mM); Aspergillus terricola, Aspergillus flavus [Yadav 2008a, Yadav 2008b]
- Ag+ (complete inhibitory effect); Penicillium velutinum [Fawzi 2009]
- Ag+ (no residual activity at 1 mM); Penicillium citrinum [Yadav 2009a]
- Ag2+ (complete inhibition); Curvularia inaequalis [Afifi 2002]
- Al3+ (10 mM, 5% residual activity); Hylocereus polyrhizus [Amid 2014]
- arsenate (1 mM, 92% of initial activity); Fusarium lateritium [Yadav 2017]
- Ca2+ (1 mM, 2886% of initial activity, 5 mM, 44% of initial activity); Fusarium lateritium [Yadav 2017]
- Ca2+ (100 mM, 52% inhibition); Penicillium expansum [Silva 1993]
- Ca2+ (88.3% residual activity at 1 mM); Aspergillus flavus [Yadav 2008b]
- CaCl2 (slight inhibition at 100 mM); Paenibacillus amylolyticus [Sakiyama 2001]
- Cinnamic acid (enzyme activitiy of pectin lyase decreases significantly when 0.1 mg/l of cinnamlic acid is added); Vitis labrusca x Vitis vinifera [Hou 2008]
- Citric acid (1 mM, 78% of initial activity); Fusarium lateritium [Yadav 2017]
- Co2+; Curvularia inaequalis, Rhizopus arrhizus [Afifi 2002, Hamdy 2006]
- Co2+ (1 mM, 67% inactivation); Bacillus sp. (in: Bacteria) [Jong-Chon 1998]
- coumaric acid (enzyme activitiy of pectin lyase decreases significantly when 0.1 mg/l of coumaric acid is added); Vitis labrusca x Vitis vinifera [Hou 2008]
- Cu2+ (1 mM, 97% inactivation); Bacillus sp. (in: Bacteria) [Jong-Chon 1998]
- Cu2+ (1 mM, complete inhibition); Oidiodendron echinulatum [Yadav 2012]
- Cu2+ (1 mM, no residual activity); Alkalihalobacillus clausii [Li 2012]
- Cu2+ (10 mM, 11% of initial activity); Bacillus pumilus [Nadaroglu 2010]
- Cu2+ (10% residual activity at 1 mM); Aspergillus terricola, Penicillium citrinum [Yadav 2008a, Yadav 2009a]
- Cu2+ (2 mM CuSO4, 22% inhibition); Penicillium expansum [Silva 1993]
- Cu2+ (complete inhibition at 1 mM); Aspergillus flavus [Yadav 2008b]
- diethyldicarbonate (1 mM, complete inactivation); Bacillus sp. (in: Bacteria) [Jong-Chon 1998]
- dithiothreitol; Pseudomonas marginalis [Papi 2003]
- EDTA; Fusarium oxysporum, Penicillium sp. [Guevara 1996, Adejuwon 2007b]
- EDTA (1 mM, 10% of initial activity); Fusarium lateritium [Yadav 2017]
- EDTA (10 mM, 61% loss of activity); Lasiodiplodia theobromae [Adejuwon 2007a]
- EDTA (10 mM, complete loss of activity); Bacillus pumilus [Nadaroglu 2010]
- EDTA (10 mM, more than 50% inhibition); Aspergillus niger [Xu 2015]
- EDTA (54.2% residual activity at 1 mM); Aspergillus flavus [Yadav 2008b]
- EDTA (85% residual activity at 1 mM); Aspergillus terricola [Yadav 2008a]
- EDTA (97% residual activity at 1 mM); Penicillium citrinum [Yadav 2009a]
- endogenous enzyme inhibitor protein (MW of 25 kDa, loss of 70% activity after treatment with trypsin, unaffected by DNase I and RNase A, loss of 65% activity after heating to 95°C for 5 min); Pseudomonas marginalis [Papi 2003]
- Fe2+ (1 mM, 20% inactivation); Bacillus sp. (in: Bacteria) [Jong-Chon 1998]
- Fe2+ (10 mM, 67% of initial activity); Bacillus pumilus [Nadaroglu 2010]
- Fe2+ (10 mM, no residual activity); Hylocereus polyrhizus [Amid 2014]
- ferrocyanide (1 mM, complete loss of activity); Fusarium lateritium [Yadav 2017]
- ferulic acid (enzyme activitiy of pectin lyase decreases significantly when 0.1 mg/l of ferulic acid is added); Vitis labrusca x Vitis vinifera [Hou 2008]
- formate; Aspergillus niger [Van Houdenhoven 1975]
- gallic acid (enzyme activitiy of pectin lyase decreases significantly when 0.1 mg/l of gallic acid is added); Vitis labrusca x Vitis vinifera [Hou 2008]
- H2O2 (5 mM, 29% inhibition); Bacillus sp. (in: Bacteria) [Jong-Chon 1998]
- Hg2+; Aspergillus sojae, Rhizopus arrhizus [Ishii 1972, Hamdy 2006]
- Hg2+ (10 mM, complete loss of activity); Lasiodiplodia theobromae, Bacillus pumilus [Adejuwon 2007a, Nadaroglu 2010]
- Hg2+ (24% residual activity at 1 mM); Aspergillus terricola, Penicillium citrinum [Yadav 2008a, Yadav 2009a]
- Hg2+ (6 mM, complete inactivation); Penicillium sp. [Adejuwon 2007b]
- Hg2+ (93% inhibition); Bacillus sp. (in: Bacteria) [Jong-Chon 1998]
- Hg2+ (complete inhibition); Curvularia inaequalis [Afifi 2002]
- Hg2+ (complete inhibition at 1 mM); Aspergillus flavus [Yadav 2008b]
- Hg2+ (complete inhibitory effect); Penicillium velutinum [Fawzi 2009]
- Iodine; Aspergillus japonicus, Aspergillus sojae [Ishii 1975, Ishii 1972]
- iodoacetate; Curvularia inaequalis [Afifi 2002]
- iso-butyrate; Aspergillus niger [Van Houdenhoven 1975]
- K+; Aspergillus niger [Poturcu 2017]
- K+ (83.3% residual activity at 1 mM); Aspergillus flavus [Yadav 2008b]
- K+ (91% residual activity at 1 mM); Penicillium citrinum [Yadav 2009a]
- K+ (91% residual activity at 1 mM; 92% residual activity at 1 mM); Aspergillus terricola [Yadav 2008a]
- K4[Fe(CN)6] (complete inhibition at 1 mM); Aspergillus terricola [Yadav 2008a]
- K4[Fe(CN)6] (no residual activity at 1 mM); Penicillium citrinum [Yadav 2009a]
- KMnO4 (1 mM, complete inhibition); Oidiodendron echinulatum [Yadav 2012]
- KMnO4 (complete inhibition at 1 mM); Aspergillus terricola [Yadav 2008a]
- KMnO4 (no residual activity at 1 mM); Penicillium citrinum [Yadav 2009a]
- Li+ (10 mM, 40% inhibition); Aspergillus niger [Xu 2015]
- malic anhydride (2 mM, complete inhibition); Pseudomonas marginalis [Nikaidou 1995]
- Mg2+ (5 mM, 72% of initial activity); Fusarium lateritium [Yadav 2017]
- Mg2+ (87.5% residual activity at 1 mM); Aspergillus flavus [Yadav 2008b]
- Mg2+ (97% residual activity at 1 mM); Aspergillus terricola, Penicillium citrinum [Yadav 2008a, Yadav 2009a]
- Mn2+; Curvularia inaequalis, Rhizopus arrhizus [Afifi 2002, Hamdy 2006]
- Mn2+ (1 mM, 23% inactivation); Bacillus sp. (in: Bacteria) [Jong-Chon 1998]
- Mn2+ (1 mM, no residual activity); Alkalihalobacillus clausii [Li 2012]
- Mn2+ (10 mM, complete loss ofactivity); Bacillus pumilus [Nadaroglu 2010]
- Mn2+ (76% residual activity at 1 mM); Penicillium citrinum [Yadav 2009a]
- Mn2+ (93% residual activity at 1 mM); Aspergillus terricola [Yadav 2008a]
- Mn2+ (inhibitory effect); Penicillium velutinum [Fawzi 2009]
- Mo4+; Penicillium oxalicum [Yadav 2007]
- N-bromosuccinimide; Aspergillus japonicus, Aspergillus sojae [Ishii 1975, Ishii 1972]
- N-bromosuccinimide (5 mM, no residual activity); Hylocereus polyrhizus [Amid 2014]
- n-Butyrate; Aspergillus niger [Van Houdenhoven 1975]
- N-Chlorosuccinimide (2 mM, 21% inhibition); Pseudomonas marginalis [Nikaidou 1995]
- Na+ (91.6% residual activity at 1 mM); Aspergillus flavus [Yadav 2008b]
- Na+ (97% residual activity at 1 mM); Penicillium citrinum [Yadav 2009a]
- NAD+ (above 0.25 mM); Pseudomonas marginalis [Papi 2003]
- NADH; Pseudomonas marginalis [Papi 2003]
- NEM (2 mM, 96% inhibition); Pseudomonas marginalis [Nikaidou 1995]
- Ni2+ (10 mM, 24% residual activity); Hylocereus polyrhizus [Amid 2014]
- Ni2+ (10 mM, more than 50% inhibition); Aspergillus niger [Xu 2015]
- p-chloromercuriphenylsulfonic acid (2 mM, complete inhibition); Pseudomonas marginalis [Nikaidou 1995]
- Pb2+; Penicillium oxalicum [Yadav 2007]
- Pectin (substrate inhibition); Aspergillus niger [Ortega 2004]
- Permanganate (1 mM, complete loss of activity); Fusarium lateritium [Yadav 2017]
- Phenylmethylsulfonylfluoride (2 mM, 9% inhibition); Pseudomonas marginalis [Nikaidou 1995]
- Phenylmethylsulfonylfluoride (5 mM, 96% inhibition); Bacillus sp. (in: Bacteria) [Jong-Chon 1998]
- potassium ferrocyanide; Curvularia inaequalis [Afifi 2002]
- potassium ferrocyanide (complete inhibition at 1 mM); Aspergillus terricola, Aspergillus flavus [Yadav 2008a, Yadav 2008b]
- potassium permanganate; Curvularia inaequalis [Afifi 2002]
- potassium permanganate (complete inhibition at 1 mM); Aspergillus terricola, Aspergillus flavus [Yadav 2008a, Yadav 2008b]
- propionate; Aspergillus niger [Van Houdenhoven 1975]
- SDS (10 mM, more than 50% inhibition); Aspergillus niger [Xu 2015]
- Sodium arsenate; Curvularia inaequalis [Afifi 2002]
- Sodium arsenate (91.7% residual activity at 1 mM); Aspergillus flavus [Yadav 2008b]
- Sodium azide; Curvularia inaequalis [Afifi 2002]
- Sodium azide (75.0% residual activity at 1 mM); Aspergillus flavus [Yadav 2008b]
- Sodium azide (79% residual activity at 1 mM); Aspergillus terricola [Yadav 2008a]
- Sodium azide (91% residual activity at 1 mM); Penicillium citrinum [Yadav 2009a]
- Tannic acid; Penicillium oxalicum [Yadav 2007]
- trans-caffeate (enzyme activitiy of pectin lyase decreases significantly when 0.1 mg/l of caffic acid is added); Vitis labrusca x Vitis vinifera [Hou 2008]
- Zn2+; Curvularia inaequalis, Rhizopus arrhizus [Afifi 2002, Hamdy 2006]
- Zn2+ (1 mM, 44% inactivation); Bacillus sp. (in: Bacteria) [Jong-Chon 1998]
- Zn2+ (1 mM, 44.6% residual activity); Alkalihalobacillus clausii [Li 2012]
- Zn2+ (10 mM, 88% of initial activity); Bacillus pumilus [Nadaroglu 2010]
- Zn2+ (10 mM, more than 50% inhibition); Aspergillus niger [Xu 2015]
- Zn2+ (33.3% residual activity at 1 mM); Aspergillus flavus [Yadav 2008b]
- Zn2+ (69% residual activity at 1 mM); Aspergillus terricola [Yadav 2008a]
- Zn2+ (76% residual activity at 1 mM); Penicillium citrinum [Yadav 2009a]
- Zn2+ (inhibitory effect); Penicillium velutinum [Fawzi 2009]

KM:
- Km for citrus pectin: 15.0 mg/ml; Penicillium italicum [Alana 1991]
- Km for citrus pectin: 3.2 mg/ml; Pseudomonas fluorescens [Schlemmer 1987]
- Km for pectin: 1.36 mg/ml; Aspergillus oryzae [Lim 1983]
- Km for pectin: 2.5 mg/ml; Penicillium paxilli [Szajer 1982]
- Km for pectin: 9 mg/ml; Penicillium expansum [Silva 1993]
- Km values of pectin substrates with different degree of methylation; Aspergillus japonicus [Semenova 2003]
- Km-value for pectin is 36.6 mg/ml; Cystofilobasidium capitatum [Nakagawa 2005]
- Km-value of 2.2 mg/ml for pectin; Aspergillus niger [Yadav 2004]
- citrus pectin: 1.1 mg/ml; Penicillium oxalicum [Yadav 2007]
- influence of the degree of etherification on turnover numer; Penicillium canescens [Sinitsyna 2007]
- kinetics of wild-type and mutant enzymes, influence of pH on the kinetics; Aspergillus niger [Sanchez-Torres 2003]
- subsite affinities, kinetics; Aspergillus niger [van Alebeek 2002]
- 0.35 mM for Pectin (pH 5.0, 45°C); Curvularia inaequalis [Afifi 2002]
- for apple pectin (Km value 0.13 mg/ml for free enzyme, 0.10 mg/ml for chitosan-immobilized enzyme, respectively, 40°C, pH not specified in the publication); Neurospora crassa [Bibi 2017]
- for apple pectin (Km value is 0.87 mg/ml, pH 10, 60°C); Alkalihalobacillus clausii [Li 2012]
- for citrus pectin (Km value 0.66 mg/ml, pH 5.0, 40°C); Aspergillus niger [Xu 2015]
- for citrus pectin (Km value 1.75 mg/ml, pH 9.0, 37°C); Fusarium lateritium [Yadav 2017]
- for citrus pectin (Km value 5.2 mg/ml, 40°C, pH 8.0); Aspergillus niger [Poturcu 2017]
- for citrus pectin (Km value is 1.2 mg/ml, pH 7.0, 37°C); Oidiodendron echinulatum [Yadav 2012]
- for citrus pectin (Km value is 1.7 mg/ml, pH not specified in the publication, temperature not specified in the publication); Aspergillus flavus [Yadav 2014]
- for polygalacturonic acid (Km value 2.7 mg/ml, pH 8.0, 75°C); Hylocereus polyrhizus [Amid 2014]

References:
[Wijesundera 1984] Wijesundera, R.L.C.; Bailey, J.A.; Byrde, R.J.W. Production of pectin lyase by Colletotrichum lindemuthianum in culture and in infected bean (Phaseolus vulgaris) tissue (1984), J. Gen. Microbiol., 130, 285-290.
[Schlemmer 1987] Schlemmer, A.F.; Ware, C.F.; Keen, N.T. Purification and characterization of a pectin lyase produced by Pseudomonas fluorescens W51 (1987), J. Bacteriol., 169, 4493-4498.
[Szajer 1982] Szajer, I.; Szajer, C. Pectin lyase of Penicillium paxilli (1982), Biotechnol. Lett., 4, 549-552.
[Itoh 1982] Itoh, Y.; Sugiura, J.; Izaki, K.; Takahashi, H. Enzymological and immunological properties of pectin lyases from bacteriocinogenic strains of Erwinia carotovora (1982), Agric. Biol. Chem., 46, 199-205.
[Ishii 1975] Ishii, S.; Yokotsuka, T. Purification and properties of pectin lyase from Aspergillus japonicus (1975), Agric. Biol. Chem., 39, 313-321.
[Kamimiya 1974] Kamimiya, S.; Nishiya, T.; Izaki, K.; Takahashi, H. Purification and properties of a pectin trans-eliminase in Erwinia aroideae formed in the presence of naldixic acid (1974), Agric. Biol. Chem., 38, 1071-1078.
[Ishii 1972] Ishii, S.; Yokotsuka, T. Purification and properties of pectin trans-eliminase from Aspergillus sojae (1972), Agric. Biol. Chem., 36, 146-153.
[Van Houdenhoven 1975] Van Houdenhoven, F.E.A. Studies on pectin lyase (1975), Mededelingen Landbouwhogeschool, Communications Agricultural University, 75-13, 1-100.
[Nikaidou 1995] Nikaidou, N.; Naganuma, T.; Kamio, Y.; Izaki, K. Production, purification, and properties of a pectin lyase from Pseudomonas marginalis N6301 (1995), Biosci. Biotechnol. Biochem., 59, 323-324.
[Silva 1993] Silva, D.O.; Attwood, M.M.; Tempest, D.W. Partial purification and properties of pectin lyase from Penicillium expansum (1993), World J. Microbiol. Biotechnol., 9, 574-578.
[Alana 1991] Alana, A.; Llama, M.J.; Serra, J.L. Purification and some properties of the pectin lyase from Penicillium italicum (1991), FEBS Lett., 280, 335-340.
[Jong-Chon 1998] Jong-Chon, K.; Kim, H.Y.; Choi, Y.J. Production and characterization of acid-stable pectin lyase from Bacillus sp. PN33 (1998), J. Microbiol. Biotechnol., 8, 353-360.
[Guevara 1996] Guevara, M.A.; Gonzalez-Jaen, M.T.; Estevez, P. Pectin lyase from Fusarium oxysporum f. sp. radicis lycopersici: purification and characterization (1996), Prog. Biotechnol., 14, 747-760.
[Kester 1994] Kester, H.C.M.; Visser, J. Purification and characterization of pectin lyase B, a novel pectinolytic enzyme from Aspergillus niger (1994), FEMS Microbiol. Lett., 120, 63-68.
[Lim 1983] Lim, J.Y.; Fujio, Y.; Ueda, S. Purification and characterization of pectinesterase and pectin lyase from Aspergillus oryzae A-3 (1983), J. Appl. Biochem., 5, 91-98.
[Semenova 2003] Semenova, M.V.; Grishutin, S.G.; Gusakov, A.V.; Okunev, O.N.; Sinitsyn, A.P. Isolation and properties of pectinases from the fungus Aspergillus japonicus (2003), Biochemistry (Moscow), 68, 559-569.
[Afifi 2002] Afifi, A.F.; Fawzi, E.M.; Foaad, M.A. Purification and characterization of a pectin lyase produced by Curvularia inaequalis NRRL 13884 on orange peels waste, solid state culture (2002), Ann. Microbiol., 52, 287-297.
[Baracat-Pereira 1999] Baracat-Pereira, M.C.; Coelho, J.L.C.; Minussi, R.C.; Chaves-Alves, V.M.; Brandao, R.L.; Silva, D.O. Cyclic AMP and low molecular weight effector(s) present in yeast extract are involved in pectin lyase production by Penicillium griseoroseum cultured on sucrose (1999), Appl. Biochem. Biotechnol., 76, 129-141.
[Sanchez-Torres 2003] Sanchez-Torres, P.; Visser, J.; Benen, J.A. Identification of amino acid residues critical for catalysis and stability in Aspergillus niger family 1 pectin lyase A (2003), Biochem. J., 370, 331-337.
[Nguyen 2002] Nguyen, H.A.; Kaneko, J.; Kamio, Y. Temperature-dependent production of carotovoricin Er and pectin lyase in phytopathogenic Erwinia carotovora subsp. carotovora Er (2002), Biosci. Biotechnol. Biochem., 66, 444-447.
[Papi 2003] Papi, R.; Kyriakidis, D. Overexpression of the pectin lyase gene of Pseudomonas marginalis in Escherichia coli and purification of the active enzyme (2003), Biotechnol. Appl. Biochem., 37, 187-194.
[van Alebeek 2002] van Alebeek, G.J.; Christensen, T.M.; Schols, H.A.; Mikkelsen, J.D.; Voragen, A.G. Mode of action of pectin lyase A of Aspergillus niger on differently C(6)-substituted oligogalacturonides (2002), J. Biol. Chem., 277, 25929-25936.
[Sakiyama 2001] Sakiyama, C.C.; Paula, E.M.; Pereira, P.C.; Borges, A.C.; Silva, D.O. Characterization of pectin lyase produced by an endophytic strain isolated from coffee cherries (2001), Lett. Appl. Microbiol., 33, 117-121.
[Kashyap 2000] Kashyap, D.R.; Chandra, S.; Kaul, A.; Tewari, R. Production, purification and characterization of pectinase from a Bacillus sp. DT7 (2000), World J. Microbiol. Biotechnol., 16, 277-282.
[Nakagawa 2005] Nakagawa, T.; Nagaoka, T.; Miyaji, T.; Tomizuka, N. A cold-active pectin lyase from the psychrophilic and basidiomycetous yeast Cystofilobasidium capitatum strain PPY-1 (2005), Biotechnol. Appl. Biochem., 42, 193-196.
[Yadav 2004] Yadav, S.; Shastri, N.V. Partial purification of an extracellular pectin lyase from a strain of Aspergillus niger (2004), Indian J. Microbiol., 44, 201-204.
[Ortega 2004] Ortega, N.; De Diego, S.; Rodriguez-Nogales, J.M.; Perez-Mateos, M.; Busto, M.D. Kinetic behaviour and thermal inactivation of pectinlyase used in food processing (2004), Int. J. Food Sci. Technol., 39, 631-639.
[Sinitsyna 2007] Sinitsyna, O.A.; Fedorova, E.A.; Semenova, M.V.; Gusakov, A.V.; Sokolova, L.M.; Bubnova, T.M.; Okunev, O.N.; Chulkin, A.M.; Vavilova, E.A.; Vinetsky, Y.P.; Sinitsyn, A.P. Isolation and characterization of extracellular pectin lyase from Penicillium canescens (2007), Biokhimiya, 72, 565-571.
[Yadav 2007] Yadav, S.; Shastri, N.V. Purification and properties of an extracellular pectin lyase produced by the strain of Penicillium oxalicum in solid-state fermentation (2007), Indian J. Biochem. Biophys., 44, 247-251.
[Hamdy 2006] Hamdy, H.S. Purification and characterization of the pectin lyase secreted within the macerating fluid of Rhizopus oryzae (Went & Prinsen Geerlings) grown on orange peel (2006), Indian J. Biotechnol., 5, 284-291.
[Adejuwon 2007a] Adejuwon, A.O.; Olutiola, P.O. Pectin lyase activity in culture medium of Lasiodiplodia theobromae (2007), J. Plant Sci., 2, 334-340.
[Adejuwon 2007b] Adejuwon, A.O.; Olutiola, P.O. Pectin lyase activity in culture filtrate of Penicillium species (2007), J. Plant Sci., 2, 347-352.
[Gummadi 2008] Gummadi, S.N.; Kumar, D.S. Batch and fed batch production of pectin lyase and pectate lyase by novel strain Debaryomyces nepalensis in bioreactor (2008), Bioresour. Technol., 99, 874-881.
[Diano 2008] Diano, N.; Grimaldi, T.; Bianco, M.; Rossi, S.; Gabrovska, K.; Yordanova, G.; Godjevargova, T.; Grano, V.; Nicolucci, C.; Mita, L.; Bencivenga, U.; Canciglia, P.; Mita, D.G. Apple juice clarification by immobilized pectolytic enzymes in packed or fluidized bed reactors (2008), J. Agric. Food Chem., 56, 11471-11477.
[Yadav 2008a] Yadav, S.; Yadav, P.K.; Yadav, D.; Yadav, K.D. Purification and characterization of pectin lyase produced by Aspergillus terricola and its application in retting of natural fibers (2008), Appl. Biochem. Biotechnol., 159, 270-283.
[Yamada 2008] Yamada, K.; Kaneko, J.; Kamio, Y.; Itoh, Y. Binding sequences for RdgB, a DNA damage-responsive transcriptional activator, and temperature-dependent expression of bacteriocin and pectin lyase genes in Pectobacterium carotovorum subsp. carotovorum (2008), Appl. Environ. Microbiol., 74, 6017-6025.
[Hou 2008] Hou, C.Y.; Lin, Y.S.; Wang, Y.T.; Jiang, C.M.; Lin, K.T.; Wu, M.C. Addition of phenolic acids on the reduction of methanol content in wine (2008), J. Food Sci., 73, C432-C437.
[Yadav 2008b] Yadav, S.; Yadav, P.K.; Yadav, D.; Yadav, K.D. Purification and characterization of an alkaline pectin lyase from Aspergillus flavus (2008), Process Biochem., 43, 547-552.
[Ouattara 2008] Ouattara, H.G.; Koffi, B.L.; Karou, G.T.; Sangare, A.; Niamke, S.L.; Diopoh, J.K. Implication of Bacillus sp. in the production of pectinolytic enzymes during cocoa fermentation (2008), World J. Microbiol. Biotechnol., 24, 1753-1760.
[Fawzi 2009] Fawzi, E. Purification and characterization of the pectin lyase and protease produced by Penicillium velutinum grown on Eichhornia crassipes under solid state fermentation (2009), Ann. Microbiol., 59, 755-761.
[Pedrolli 2009] Pedrolli, D.; Carmona, E. Pectin lyase from Aspergillus giganteus: Comparative study of productivity of submerged fermentation on citrus pectin and orange waste (2009), Appl. Biochem. Microbiol., 45, 610-616.
[Yadav 2009a] Yadav, S.; Yadav, P.K.; Yadav, D.; Yadav, K.D. Purification and characterization of pectin lyase secreted by Penicillium citrinum (2009), Biochemistry (Moscow), 74, 800-806.
[Yadav 2009b] Yadav, S.; Yadav, P.; Yadav, D.; Yadav, K. Pectin lyase: A review (2009), Process Biochem., 44, 1-10.
[Wei 2010] Wei, W.; Yang, C.; Luo, J.; Lu, C.; Wu, Y.; Yuan, S. Synergism between cucumber alpha-expansin, fungal endoglucanase and pectin lyase (2010), J. Plant Physiol., 167, 1204-1210.
[Nadaroglu 2010] Nadaroglu, H.; Taskin, E.; Adiguezel, A.; Guelluece, M.; Demir, N. Production of a novel pectin lyase from Bacillus pumilus (P9), purification and characterisation and fruit juice application (2010), Rom. Biotechnol. Lett., 15, 5167-5176.
[Li 2012] Li, Z.; Bai, Z.; Zhang, B.; Li, B.; Jin, B.; Zhang, M.; Lin, F.; Zhang, H. Purification and characterization of alkaline pectin lyase from a newly isolated Bacillus clausii and its application in elicitation of plant disease resistance (2012), Appl. Biochem. Biotechnol., 167, 2241-2256.
[Amid 2014] Amid, M.; Manap, M.Y.; Zohdi, N. Purification and characterisation of thermo-alkaline pectinase enzyme from Hylocereus polyrhizus (2014), Eur. Food Res. Technol., 239, 21-29.
[Yadav 2012] Yadav, S.; Dubey, A.K.; Anand, G.; Yadav, D. Characterization of a neutral pectin lyase produced by Oidiodendron echinulatum MTCC 1356 in solid state fermentation (2012), J. Basic Microbiol., 52, 713-720.
[Yadav 2014] Yadav, S.; Dubey, A.K.; Anand, G.; Yadav, D. Purification and characterization of pectin lyase secreted by Aspergillus flavus MTCC 10938 (2014), Prikl. Biokhim. Mikrobiol., 49, 396-401.
[Poturcu 2017] Poturcu, K.; Ozmen, I.; Biyik, H. Characterization of an alkaline thermostable pectin lyase from newly isolated Aspergillus niger _WHAK1 and its application on fruit juice clarification (2017), Arab. J. Sci. Eng., 42, 19-29 .
[Yadav 2017] Yadav, S.; Maurya, S.; Anand, G.; Dwivedi, R.; Yadav, D. Purification and characterization of a highly alkaline pectin lyase from Fusarium lateritum MTCC 8794 (2017), Biologia, 72, 245-251 .
[Bibi 2017] Bibi, F.; Irshad, M.; Anwar, Z.; Bhatti, K.; Raza, A. Improved catalytic functionalities of purified pristine and chitosan-immobilized polygalacturonase, and pectin lyase (2017), Chem. Eng. Res. Des., 128, 146-154 .
[Xu 2015] Xu, S.X.; Qin, X.; Liu, B.; Zhang, D.Q.; Zhang, W.; Wu, K.; Zhang, Y.H. An acidic pectin lyase from Aspergillus niger with favourable efficiency in fruit juice clarification (2015), Lett. Appl. Microbiol., 60, 181-187 .